UDP-N-acetylmuramoyl-L-alanine---D-glutamate ligase (EC 6.3.2.9): catalytic mechanism

UDP-N-acetylmuramoylalanine-D-glutamate ligase catalyses the formation of the peptide bond between UDP-N-acetylmuramoyl-L-alanine and D-glutamate in peptidoglycan biosynthesis. Peptidoglycan is formed as linear repeating disaccharide chains interconnected by a short peptide moiety. It is found in bacterial cell walls and hence peptidoglycan biosynthetic enzymes are possible targets for antibacterial drugs.
Reference protein: UDP-N-acetylmuramoylalanine--D-glutamate ligase, murD (P14900) of Escherichia coli (strain K12)
Reaction: ATP(4-) (CHEBI:30616) + D-glutamate(1-) (CHEBI:29986) + UDP-N-acetyl-alpha-D-muramoyl-L-alaninate(3-) (CHEBI:83898) => hydrogenphosphate (CHEBI:43474) + ADP(3-) (CHEBI:456216) + hydron (CHEBI:15378) + UDP-N-acetyl-alpha-D-muramoyl-L-alanyl-D-glutamate(4-) (CHEBI:83900)

Catalytic residues:
- His184 (His183 in PDB 1uag chain A, CATH 3.40.1190.10): hydrogen bond acceptor, hydrogen bond donor, proton acceptor, proton donor, steric role
- Lys116 (Lys115 in PDB 1uag chain A, CATH 3.40.1190.10): activator, attractive charge-charge interaction, electrostatic stabiliser, hydrogen bond donor, increase electrophilicity
- Asn139 (Asn138 in PDB 1uag chain A, CATH 3.40.1190.10): electrostatic stabiliser, hydrogen bond donor, steric role

Mechanism proposal 1 (rating 3 of 3): The reaction can be broken down into three steps. The first is the initial phosphorylation of the UMA carboxylate to form the acyl-phosphate. The intermediate would be stabilised by Lys115 and the two divalent cations in the active site. The second is the nucleophilic attack by the amine of D-glutamate producing a tetrahedral intermediate. The formation of the tetrahedral adduct requires a catalytic base to abstract the proton from the D-glutamate amine. This is achieved by either D-glutamate binding in the from solution in the free base form or the deprotonation is assisted by the gamma phosphate of ATP. In the last step the tetrahedral intermediate collapses to yield UDP-N-acetylmuramoyl-L-alanyl-D-glutamate, ADP and inorganic phosphate. This requires another catalytic base to remove the second proton. His183 is thought to act as such a base.
Step 1. The carboxylate group of UDP-N-acetylmuramoyl-L-alanine attacks the gamma phosphate of ATP, forming an activated intermediate and ADP.
Step 2. The terminal phosphate of the departing ADP abstracts a proton from the amine group of glutamine. The amine group of glutamate then attacks the activated phospho-carbonyl, forming a tetrahedral intermediate.
Step 3. His183A deprotonates the intermediate.
Step 4. The tetrahedral intermediate collapses, releasing a peptidoglycan molecule and protonated phosphate.
Step 5. His183A is deprotonated by a solvent molecule.
Chemical components: bimolecular nucleophilic addition, intermediate terminated, inferred reaction step, overall product formed, bimolecular nucleophilic substitution, native state of enzyme regenerated, unimolecular elimination by the conjugate base, intermediate collapse, overall reactant used, intermediate formation, proton transfer
References: Crystal structure of UDP-N-acetylmuramoyl-L-alanine:D-glutamate ligase from Escherichia coli (PMID:9218784); Determination of the MurD mechanism through crystallographic analysis of enzyme complexes (PMID:10356330); Crystallographic Study of Peptidoglycan Biosynthesis Enzyme MurD: Domain Movement Revisited. (PMID:27031227); MurD ligase from E. coli: Tetrahedral intermediate formation study by hybrid quantum mechanical/molecular mechanical replica path method. (PMID:18704940)
